Pathway figure: In the absence of Wnt stimulation, the APC (adenomatous polyposis coli) forms a trimeric complex, known as the “destruction complex,” with glycogen synthase kinase-3B (GSK) and Axin
Paper: Liver Stem Cells and Molecular Signaling Pathways in Hepatocellular Carcinoma. Krit Kitisin, et al. Gastrointest Cancer Res. 2007 Jul-Aug;1(4 Suppl 2):S13-S21. PMC2666844, Figure 3
Automatic matches of the figure's words to Homo sapiens gene names (unchecked): MT-CO2, APC, AXIN1, AXIN2, CTNNB1

Caption: In the absence of Wnt stimulation, the APC (adenomatous polyposis coli) forms a trimeric complex, known as the “destruction complex,” with glycogen synthase kinase-3β (GSK) and Axin. This complex then interacts with β-catenin and degrades by the ubiquitin-proteasome pathway. When Wnt ligands bind to the seven-transmembrane receptor, the cytoplasmic protein Dishevelled (Dsh) is recruited to the membrane and binds to Axin1 and Axin2. The mechanism of Dsh-mediated inhibition of Axin is not well understood, but it has been suggested that Dsh might disrupt the destruction complex. Inhibition of Axin results in accumulation of β-catenin, which subsequently translocates into the nucleus. β-catenin interacts with LEF/TCF (lymphocyte enhancer factor/T cell factor) proteins and serves as a coactivator of LEF/TCFs to stimulate transcription of Wnt target gene. Grouch protein (Gro) acts as corepressor of LEF/TCFs and normally binds to LEF/TCFs in the absence of β-catenin. New therapeutic treatments aimed at this pathway include monoclonal antibodies, cyclooxygenase (COX)-2 inhibitors, and several small molecules.
